Pathway: pentose and glucuronate interconversion
Organism: Shigella boydii serotype 18 (strain CDC 3083-94 / BS512)

Class: Carbohydrate metabolism

Member: Uronate isomerase, gene uxaC (SbBS512_E3528), UniProt B2U1U1, EC 5.3.1.12
  D-glucuronate = D-fructuronate [RHEA:13049]
  aldehydo-D-galacturonate = keto-D-tagaturonate [RHEA:27702]
  Evidence for the pathway: by sequence model
Member: Mannonate dehydratase, gene uxuA (SbBS512_E4792), UniProt B2TYW4, EC 4.2.1.8
  D-mannonate = 2-dehydro-3-deoxy-D-gluconate + H2O [RHEA:20097]
  Cofactors: Fe(2+), Mn(2+)
  Function: Catalyzes the dehydration of D-mannonate.
  Evidence for the pathway: by sequence model
